MNXR134891: 9-methyl-3-hydroxy-decanoyl-ACP hydro-lyase

Reaction: 9-methyl-3-hydroxy-decanoyl-ACP (MNXM10474) = 9-methyl-trans-dec-2-enoyl-ACP (MNXM8226) + H2O (WATER)
Not balanced or not checked.
Compounds:
- 9-methyl-3-hydroxy-decanoyl-ACP (MNXM10474; seedM:cpd11530)
- 9-methyl-trans-dec-2-enoyl-ACP (MNXM8226; seedM:cpd11531)
- H2O (WATER; mnx:WATER), H2O, charge 0, SMILES [H]O[H]
EC numbers: 4.2.1.0

The same reaction in each source database:
- ModelSEED rxn05394 (9-methyl-3-hydroxy-decanoyl-ACP hydro-lyase): 9-methyl-3-hydroxy-decanoyl-ACP = H2O + 9-methyl-trans-dec-2-enoyl-ACP
